cobl (ZFIN:ZDB-GENE-091020-11)
Organism: Danio rerio
Type: Gene Ontology causal activity model

Annotated activities:
- cobl acts causally upstream of or within cilium assembly [mutant phenotype: PMID 21129373]
- cobl acts causally upstream of or within heart jogging [mutant phenotype: PMID 21129373]
- cobl acts causally upstream of or within auditory receptor cell stereocilium organization [mutant phenotype: PMID 23203810]
- cobl acts causally upstream of or within heart looping [mutant phenotype: PMID 21129373]